Organism: Nostoc sp. (strain PCC 7120 / SAG 25.82 / UTEX 2576)

Member: Magnesium-chelatase subunit ChlI, gene chlI (all0152), UniProt P58571, EC 6.6.1.1
  protoporphyrin IX + Mg(2+) + ATP + H2O = Mg-protoporphyrin IX + ADP + phosphate + 3 H(+) [RHEA:13961]
  Function: Involved in chlorophyll biosynthesis; introduces a magnesium ion into protoporphyrin IX to yield Mg-protoporphyrin IX.
Member: Glutamyl-tRNA reductase, gene hemA (alr1042), UniProt O08393, EC 1.2.1.70
  (S)-4-amino-5-oxopentanoate + tRNA(Glu) + NADP(+) = L-glutamyl-tRNA(Glu) + NADPH + H(+) [RHEA:12344]
  Evidence for the pathway: by sequence model
Member: Porphobilinogen deaminase, gene hemC (alr1878), UniProt Q8YVU6, EC 2.5.1.61
  4 porphobilinogen + H2O = hydroxymethylbilane + 4 NH4(+) [RHEA:13185]
  Cofactors: dipyrromethane
  Function: Tetrapolymerization of the monopyrrole PBG into the hydroxymethylbilane pre-uroporphyrinogen in several discrete steps.
Member: Glutamate-1-semialdehyde 2,1-aminomutase, gene hemL (alr3265), UniProt Q8YS26, EC 5.4.3.8
  (S)-4-amino-5-oxopentanoate = 5-aminolevulinate [RHEA:14265]
  Cofactors: pyridoxal 5'-phosphate
  Location: Cytoplasm
  Evidence for the pathway: by sequence model

Pathway: chlorophyll biosynthesis (porphyrin-containing compound metabolism) in Nostoc sp. (strain PCC 7120 / SAG 25.82 / UTEX 2576).
